ModelSEED model template for microbial. Each reaction is followed by the functional roles that bring it into a model.

NADH + O2 + H+ + Ethylenzene <=> NAD + cis-1,2-Dihydro-3-ethylcatechol (rxn03740; conditional)
NAD + cis-1,2-Dihydro-3-ethylcatechol <=> NADH + H+ + 3-Ethylcatechol (rxn03624; conditional)
O2 + 3-Ethylcatechol <=> H+ + 2-Hydroxy-6-oxo-octa-2,4-dienoate (rxn03716; gapfilling)
H2O + 2-Hydroxy-6-oxo-octa-2,4-dienoate <=> H+ + Propionate + Oxopent-4-enoate (rxn03667; conditional)
ATP + CoA + Benzoyl acetate <=> PPi + AMP + Benzoyl acetyl-CoA (rxn03752; conditional)
CoA + Benzoyl acetyl-CoA <=> Acetyl-CoA + Benzoyl-CoA (rxn03796; conditional)
CO2 + Acetophenone <=> H+ + Benzoyl acetate (rxn03753; conditional)
O2 + 2 Acetophenone <=> 2 2-Hydroxyacetophenone (rxn03727; conditional)
NADH + O2 + H+ + Ethylenzene <=> H2O + NAD + (S)-1-Phenylethanol (rxn11656; conditional)
NADH + O2 + H+ + (S)-1-Phenylethanol <=> 2 H2O + NAD + Acetophenone (rxn11657; conditional)

Name of this pathway: Ethylbenzene degradation